Gm14005: innate immunity interactions
Curated in InnateDB. Organism: Mus musculus.

Rela interacts with Gm14005 (physical association; Gm14005 dna). chromatin immunoprecipitation assay, macrophage, bone marrow, PMID 23932714